glycocholate + L-histidine = L-histidocholate + glycine
Rhea reaction RHEA:79107

Left side:
- glycocholate: CHEBI:29746; formula C26H42NO6, charge -1; SMILES C[C@H](CCC(=O)NCC(=O)[O-])[C@H]1CC[C@H]2[C@@H]3[C@H](O)C[C@@H]4C[C@H](O)CC[C@]4(C)[C@H]3C[C@H](O)[C@]12C
- L-histidine [L-histidine zwitterion]: CHEBI:57595; formula C6H9N3O2, charge 0; SMILES [NH3+][C@@H](Cc1c[nH]cn1)C(=O)[O-]
Right side:
- L-histidocholate: CHEBI:229712; formula C30H46N3O6, charge -1; SMILES C[C@H](CCC(=O)N[C@@H](Cc1c[nH]cn1)C(=O)[O-])[C@H]1CC[C@H]2[C@@H]3[C@H](O)C[C@@H]4C[C@H](O)CC[C@]4(C)[C@H]3C[C@H](O)[C@]12C
- glycine [glycine zwitterion]: CHEBI:57305; formula C2H5NO2, charge 0; SMILES [NH3+]CC(=O)[O-]
Reaction SMILES (left to right): [H][C@@]12C[C@H](O)CC[C@]1(C)[C@@]1([H])C[C@H](O)[C@@]3(C)[C@@]([H])(CC[C@]3([H])[C@H](C)CCC(=O)NCC(=O)[O-])[C@]1([H])[C@H](O)C2.[NH3+][C@@H](CC1=CNC=N1)C(=O)[O-]>>[H][C@@]12C[C@H](O)CC[C@]1(C)[C@@]1([H])C[C@H](O)[C@@]3(C)[C@@]([H])(CC[C@]3([H])[C@H](C)CCC(=O)N[C@@H](CC3=CNC=N3)C(=O)[O-])[C@]1([H])[C@H](O)C2.[NH3+]CC(=O)[O-]
Status: approved, chemically balanced.
Specific form of: glycocholate + an L-alpha-amino acid = an N-choloyl-L-alpha-amino acid + glycine (RHEA:79095)

Enzymes curated in Swiss-Prot (1 proteins, 1 organisms):
- Clostridium perfringens (strain 13 / Type A): cbh, Bile salt hydrolase/transferase (P54965; physiological direction left-to-right; experimental; PMID:38326608)

Literature: PMID:38326608
